Relations of Homo sapiens IGF1R in Comparative Toxicogenomics Database, through Pathway Commons
Pathway Commons computed the links between genes from records about chemicals. Many just mean that two genes share a chemical or a treatment in the cited papers.

IGF1R changes the state of AKT1 [PMID 13678960, 15996891, 16303314, 19946718]; CASP1 [PMID 18403674, 18604214, 23263486]; CCL2 [PMID 19158351, 23263486]; ESR1 [PMID 20101225, 23094148, 30692633]; IL1B [PMID 18403674, 18604214, 21051542, 23263486, 36850003]; IL1RN [PMID 23263486, 36850003]; IL6 [PMID 23263486, 36850003]; MAPK1 [PMID 1330321, 7898932, 7992057, 8223433, 8226933, 8248196 and 69 more]; MAPK3 [PMID 1330321, 7898932, 7992057, 8223433, 8226933, 8248196 and 69 more]; PARP1 [PMID 23263486, 31152818]; PYCARD [PMID 23263486, 29960001]; SHC1 [PMID 7493944, 7758431, 8033892, 9852124, 16621671, 16818181 and 2 more]; TGFB1 [PMID 23263486, 27542954].
IGF1R controls expression of ARAF [PMID 23094148]; CCNA1 [PMID 23094148]; CCNB1 [PMID 23094148]; CCNB2 [PMID 23094148]; CCND1 [PMID 23094148]; CCND2 [PMID 23094148]; CCND3 [PMID 23094148]; CDK2 [PMID 23094148]; CDK4 [PMID 23094148]; COL1A1 [PMID 23094148]; DLK1 [PMID 23094148]; EGFR [PMID 23094148]; EGR1 [PMID 23094148]; EGR3 [PMID 29330302]; ETS2 [PMID 23094148]; FHL2 [PMID 29330302]; GRB2 [PMID 23094148]; HK2 [PMID 29330302]; HSPA5 [PMID 23094148]; ITGA6 [PMID 29330302]; MAP2K1 [PMID 23094148]; MAP2K2 [PMID 23094148]; MAP2K4 [PMID 23094148]; MAP3K1 [PMID 23094148]; MAP3K4 [PMID 23094148].
IGF1R controls expression of MAP4K1 [PMID 23094148]; MAPK11 [PMID 23094148]; MAPK13 [PMID 23094148]; MAPK9 [PMID 23094148]; MAX [PMID 23094148]; MEF2C [PMID 23094148]; MYC [PMID 23094148]; NFATC4 [PMID 23094148]; NRAS [PMID 23094148]; PAK1 [PMID 23094148]; PCK2 [PMID 29330302]; RAC1 [PMID 23094148].
IGF1R controls production of 7,9-dihydro-1H-purine-2,6,8(3H)-trione [PMID 23263486].
IGF1R has its expression controlled by IGF1 [PMID 21664031]; IGF2 [PMID 21664031]; INS [PMID 21664031, 26364587]; MIR143 [PMID 23748240]; NOG [PMID 27188386]; TGFB1 [PMID 30165855]; TRPV1 [PMID 21310942].
IGF1R has its state changed by ABCG2 [PMID 9648927, 37660740]; ADIPOQ [PMID 16024245, 19081562, 19815064, 23094148]; AKR1C3 [PMID 16024245, 19010312, 19815064, 20036328, 23094148]; BMP15 [PMID 16024245, 19815064, 22366471, 23094148]; BMP2 [PMID 16024245, 19815064, 23094148, 23313114]; CA1 [PMID 9648927, 23720494]; CGA [PMID 16024245, 19501113, 19815064, 20378682, 22451503, 23094148]; CGB3 [PMID 8263139, 16024245, 18191855, 19368227, 19815064, 20130263 and 4 more]; CGB5 [PMID 8263139, 16024245, 18191855, 19368227, 19815064, 20130263 and 4 more]; CGB8 [PMID 8263139, 16024245, 18191855, 19368227, 19815064, 20130263 and 4 more]; COMT [PMID 15288375, 16024245, 19815064, 23094148]; CYP19A1 [PMID 9435150, 16024245, 16024248, 16030167, 16054388, 16569475 and 6 more]; CYP1A1 [PMID 16024245, 19815064, 23094148, 31374317]; CYP2C19 [PMID 9714305, 16024245, 19815064, 23094148]; DHFR [PMID 16728583, 21310277]; EGF [PMID 1502195, 9648927]; ESR1 [PMID 9648927, 10749889, 14764897, 16024245, 16061840, 19815064 and 2 more]; ESRRA [PMID 16024245, 19815064, 20351196, 23094148]; FGF8 [PMID 16024245, 19815064, 23094148]; FGF9 [PMID 16024245, 19815064, 22798350, 23094148]; FOLR1 [PMID 16728583, 19732866]; FSHB [PMID 8263139, 16024245, 17028438, 18535249, 19081562, 19501113 and 14 more]; GCLC [PMID 9648927]; GDF9 [PMID 16024245, 19815064, 22366471, 23094148]; HSD17B1 [PMID 16024245, 16054388, 18855374, 19815064, 23094148].
IGF1R has its state changed by HSD17B12 [PMID 16024245, 16166196, 17280614, 17641292, 19815064, 23094148]; HSD17B2 [PMID 16024245, 16054388, 19815064, 23094148]; HSD17B4 [PMID 16024245, 16054388, 19815064, 23094148]; HSD17B7 [PMID 16024245, 16054388, 19815064, 23094148]; HSPA1B [PMID 9648927, 16513158]; IFNA1 [PMID 9648927, 16005709]; IFNA13 [PMID 9648927, 16005709]; IFNG [PMID 9648927, 19306086]; IGF1 [PMID 1697749, 3011795, 3015966, 7493944, 16024245, 17656051 and 10 more]; IGF2 [PMID 1697749, 3011795, 3015966, 7493944, 16024245, 19815064 and 3 more]; IL1A [PMID 1502195, 9278552, 9648927]; IL1B [PMID 1502195, 9648927]; IL6 [PMID 9648927, 16513158, 20471814, 21333594]; INS [PMID 24648896]; LEP [PMID 9648927, 10965932]; LHB [PMID 8263139, 16024245, 19394185, 19815064, 23094148, 23433069]; MCOLN1 [PMID 9648927, 20864526]; MIR182 [PMID 9648927, 22045813]; MIR183 [PMID 9648927, 22045813]; MIR96 [PMID 9648927, 22045813]; MT1A [PMID 9648927, 22995156]; MT2A [PMID 9648927, 20303360, 21328412]; MTHFR [PMID 16621645, 16690736, 16728583, 17115185, 21869730]; NAMPT [PMID 16024245, 19815064, 23094148, 23315983]; NBDY [PMID 9648927, 23720494].
IGF1R has its state changed by NGB [PMID 9648927, 19154338]; PPCDC [PMID 9648927, 23720494]; PRL [PMID 2943108, 12650681, 16024245, 19815064, 23094148]; PSEN1 [PMID 9648927, 21239495]; SLC11A2 [PMID 9648927, 12388109, 19306086, 22562489, 28904291]; SLC19A1 [PMID 16728583, 16750224, 16900951, 17325736]; SLC30A1 [PMID 9648927, 18615482]; SLC30A2 [PMID 9648927, 17065149, 17126599, 17349999, 19494234, 19496757]; SLC30A3 [PMID 9648927, 17349999]; SLC30A5 [PMID 9648927, 17234632]; SLC30A8 [PMID 9648927, 16984975]; SLC39A1 [PMID 9648927, 11301334, 12888280, 14525987, 15322118, 17126599 and 1 more]; SLC39A14 [PMID 9648927, 28904291]; SLC39A4 [PMID 9648927, 12801924, 14709598, 15322118, 17126599, 17202136]; SLC39A6 [PMID 9648927, 12839489, 17126599, 18272141]; SLC39A8 [PMID 9648927, 18390834, 22345571, 26102734, 34822840]; SLC47A1 [PMID 9648927, 27871888]; SLC47A2 [PMID 9648927, 27871888]; SULT1E1 [PMID 16024245, 19815064, 23094148]; TGFB1 [PMID 16024245, 18635743, 19815064, 23094148]; TNF [PMID 7532385, 9648927, 16024245, 16030167, 16513158, 19306086 and 3 more]; TRPM7 [PMID 9648927, 30770447, 32080757]; TRPV5 [PMID 9648927, 23968883]; TRPV6 [PMID 9648927, 21146870, 23968883].
IGF1R is affected by (-)-epigallocatechin 3-gallate [PMID 20346928, 22079256]; (S)-naringenin [PMID 36235125]; (Z)-ligustilide [PMID 23973442]; 17beta-estradiol [PMID 10749889, 11813992, 14764897, 16024245, 16522720, 17555868 and 13 more]; 17beta-hydroxy-17-methylestra-4,9,11-trien-3-one [PMID 18586690, 21440447]; 17beta-hydroxy-5alpha-androstan-3-one [PMID 18491370, 29581250]; 2,2',4,4',5,5'-hexachlorobiphenyl [PMID 33571556]; 2,2',5,5'-tetrachlorobiphenyl [PMID 21703328]; 2,3,7,8-tetrachlorodibenzodioxine [PMID 9683191, 15034205, 16054899, 17555868, 22903824, 23152189]; 2-deoxy-D-glucose [PMID 23041229]; 3-chloropropane-1,2-diol [PMID 28070108]; 4-hydroxy-17beta-estradiol [PMID 23685341]; 4-hydroxynon-2-enal [PMID 12419474]; 5,6,7,8-tetrahydrofolic acid [PMID 16728583]; 5-fluorouracil [PMID 17918158]; AP20187; AP21967; Arsenic [PMID 25304211]; Arsenic Trioxide [PMID 19769630, 23911876, 24831965]; BMS-754807 [PMID 24986516]; Bisphenol B [PMID 32387340]; Chimaphylin [PMID 25980584]; Copper [PMID 20931265]; DDE [PMID 33571556]; Delta(9)-tetrahydrocannabinol [PMID 16597638].
IGF1R is affected by Docetaxel [PMID 21803027]; FR900359 [PMID 37730182]; Ginkgoic acid [PMID 33508304]; Glucose [PMID 7826318, 23954465]; Gold [PMID 9648927]; Indeno[1,2,3-cd]pyrene [PMID 32251684]; Lactic Acid [PMID 30851411]; N-benzyloxycarbonyl-L-leucyl-L-leucyl-L-leucinal [PMID 28711525]; N-methyl-4-phenylpyridinium [PMID 26364587]; Octicizer [PMID 35503735]; PP2 [PMID 19815064]; RU 58668 [PMID 15868441]; Resveratrol [PMID 18586690, 20504360, 23810794, 24782617, 25667456, 26394120]; Rosiglitazone [PMID 18670617]; Vitamin E [PMID 19244175, 20015448]; Zinc deficiency [PMID 9648927, 19913001]; afimoxifene [PMID 21233418]; aflatoxin B1 [PMID 20036727, 30157460]; antineoplastic agent [PMID 20652976]; aristolochic acid A [PMID 33212167]; azathioprine [PMID 23958494]; benzo[a]pyrene [PMID 9683191, 15034205, 20106945, 21632981, 21803694, 22316170 and 1 more]; benzo[a]pyrene diol epoxide I [PMID 19150397, 20018196, 26238291]; berberine [PMID 23954465]; bisphenol A [PMID 20505776, 22576693, 23810794, 23933164, 27271280, 29783106 and 6 more].
IGF1R is affected by butan-1-ol [PMID 29432896]; cadmium atom [PMID 9648927, 24376830, 29373603, 35301059]; calcitriol [PMID 19918113, 21592394]; capsaicin [PMID 21310942]; carbamazepine [PMID 24752500]; chitin [PMID 30041514]; chloropicrin [PMID 26352163]; chromium(6+) [PMID 23748240]; cisplatin [PMID 27594783]; clodronic acid [PMID 25596134]; cortisol [PMID 30528684]; crocidolite asbestos [PMID 23634900]; curcumin [PMID 17499312, 17918158, 26409325]; cyclosporin A [PMID 25562108]; cypermethrin [PMID 27704156]; daidzein [PMID 16865672]; dapsone [PMID 21440447]; deguelin [PMID 19139008, 33512557]; dexamethasone [PMID 19853640, 25047013, 35148621]; diclofenac [PMID 24752500]; dicrotophos [PMID 28302478]; dihydrofolic acid [PMID 16728583]; dorsomorphin [PMID 27188386]; doxorubicin [PMID 29803840]; enzalutamide [PMID 29581250].
IGF1R is affected by equol [PMID 16865672]; estrogen [PMID 21233418]; ethanol [PMID 29524503, 31226463]; ethyl methanesulfonate [PMID 23649840]; everolimus [PMID 28711525]; fatty acid [PMID 24648896]; fenpyroximate [PMID 33512557]; folic acid [PMID 16728583]; formaldehyde [PMID 23649840]; fulvestrant [PMID 19815064, 19879930, 23810794, 31601247]; gallic acid [PMID 34408198]; gefitinib [PMID 17473213]; gemcitabine [PMID 20103597]; genistein [PMID 16865672, 23933164]; hexachlorobenzene [PMID 16237195, 19879930, 33571556]; isovitexin 8-C-beta-glucoside [PMID 21803027]; leuprolide [PMID 17143537]; lycopene [PMID 17337101]; masoprocol [PMID 18491370, 18645000]; menadione [PMID 20044591]; metformin [PMID 21664031]; methcathinone [PMID 22303338]; methimazole [PMID 29990518, 30047161]; methyl methanesulfonate [PMID 23649840]; methylarsonous acid [PMID 24625837].
IGF1R is affected by methylmercury chloride [PMID 23179753, 26272509, 27188386]; mifepristone [PMID 30528684]; nickel atom [PMID 25583101]; palbociclib [PMID 24986516]; perfluorooctane-1-sulfonic acid [PMID 33571556]; perfluorooctanoic acid [PMID 33571556]; pesticide [PMID 28396702]; picoxystrobin [PMID 33512557]; picropodophyllotoxin [PMID 16166596, 23143138, 23673518]; piperine; platycodin D [PMID 28711525]; polycyclic arene [PMID 30753342]; potassium chromate [PMID 22079256]; progesterone [PMID 18070364]; protein synthesis inhibitor [PMID 30041514]; pyrimidifen [PMID 33512557]; quercetin [PMID 12653748, 20596804, 20658310, 24648896]; quercitrin [PMID 25193878]; ribonucleotide; rutin [PMID 20015448]; selenomethylselenocysteine [PMID 18514395]; simvastatin [PMID 17158816, 18489904]; sirolimus [PMID 16227402]; sirtinol [PMID 22495798]; sodium arsenite [PMID 25879800].
IGF1R is affected by sorafenib [PMID 26409325]; succimer [PMID 26378955]; sunitinib [PMID 31533062]; tanespimycin [PMID 22810956]; tebufenpyrad [PMID 33512557]; tert-butyl hydroperoxide [PMID 12419474]; testosterone [PMID 21045173, 21592394, 21703268, 26492952, 29247772]; tetrathiomolybdate(2-) [PMID 18480265]; thiosemicarbazone [PMID 20931265]; trichostatin A [PMID 28542535]; valproic acid [PMID 17292431, 23179753, 25192806, 25979313, 26272509, 27188386 and 2 more].
IGF1R is in a complex with EGFR; ESR1 [PMID 14764897]; IGF1 [PMID 16621671]; IGF2; INSR; IRS1 [PMID 16621671]; SHC1 [PMID 14764897, 16621671]; SP1.